Type: peptide

Targets:
- NMU1 receptor [NMUR1] (agonist, full agonist; pEC50 7.0-8.0; human; PMID 22771182)
- NMU2 receptor [NMUR2] (agonist, full agonist; pEC50 7.0-8.0; human; PMID 22771182)

Ligand: PEG40-NMU